Type: protein
Organism: Homo sapiens

Curated causal relations that act on it:
- ALK (ALK tyrosine kinase receptor) up-regulates the activity of [this protein] by phosphorylation at Tyr104 (RVVACNLyPFVKTVA).
  Evidence (PMID 18845790; Homo sapiens, HEK-293T cell): [this protein] and VASP phosphorylation is dependent on NPM-ALK kinase activity. [this protein] activity is enhanced in the presence of NPM-ALK in vitro.The [this protein] activity is enhanced by NPM-ALK in HEK-293T-Rex cells.
- VASP (Vasodilator-stimulated phosphoprotein) up-regulates the activity of [this protein] by phosphorylation at Tyr104 (RVVACNLyPFVKTVA).
  Evidence (PMID 18845790; Homo sapiens, HEK-293T cell): [this protein] and VASP phosphorylation is dependent on NPM-ALK kinase activity.
- pemetrexed disodium (chemical) down-regulates the activity of [this protein] by chemical inhibition.
  Evidence (PMID 14596699; Homo sapiens, non-small cell lung cancer cell): Thymidylate synthase, the primary target of pemetrexed,9 is a fo-late-dependent enzyme that catalyzes the transformation of deoxyuri-dine monophosphate to deoxythymidine monophosphate. Inhibi-tion of TS results in decreased levels of thymidine, which is necessary for DNA synthesis. In addition to TS, pemetrexed inhibits DHFR, aminoimidazole carboxamide ribonucleotide formyltransferase (AICARFT), and glycinamide ribonucleotide formyltransferase (GARFT).

Regulated entity: ATIC
Identifier: P31939
Protein name: Bifunctional purine biosynthesis protein ATIC